# Influenza A virus A/Singapore/INFIMH-16-0019/2016 IVR-186 (H3N2) antigen (formaldehyde inactivated) Drug Metabolism (SMP0129503)

Organism: Homo sapiens
Category: Metabolite Pathway / Metabolic

## Compounds and other labels in the diagram
Amino acids; Antigen; Protein